Candidate Homo sapiens genes, from OCR of the figure and alias matching: ACE2, IFNA1, IFNB1

Caption: SARS-CoV-2 inhibits the antiviral type 1 IFN molecules' production by the infected cells and the intracellular antioxidant NRF2 pathway. GA causes a shift from a pro-inflammatory to an anti-inflammatory response. DMF blocks pro-inflammatory cytokine production and can inhibit macrophage function. Teriflunomide may affect the replication of SARS-CoV-2 inside the infected cell. Fingolimod enhancing lung endothelial cell integrity. Natalizumab as an antibody against α4- integrin might be protective toward the infection. Anti-CD20 monoclonal antibodies moderately reduced immune response by peripheral B cell reduction, which might play a favorable role in COVID-19. Designed with https://biorender.com/ .ARDS: Acute respiratory distress syndrome , GA: Glatiramer acetate, DMF: Dimethyl fumarate, IFN: Interferon beta. (For interpretation of the references to colour in this figure legend, the reader is referred to the web version of this article.)
Paper: COVID-19 and disease-modifying therapies in patients with demyelinating diseases of the central nervous system: A systematic review. Maryam Sharifian-Dorche, et al. Mult Scler Relat Disord. 2021 Jan 29 ;50:102800-102800. PMC7845520, F2
Pathway figure: SARS-CoV-2 inhibits the antiviral type 1 IFN molecules' production by the infected cells and the intracellular antioxidant NRF2 pathway
